alborixin
Homo sapiens, Comparative Toxicogenomics Database, MeSH C012708

Alborixin results in increased cleavage of protein:
- CASP3, PARP1 (PMID 27378626)

Alborixin results in increased activity of protein:
- CASP8, CASP9 (PMID 27378626)

Alborixin results in increased expression of protein:
- BAX (PMID 27378626)

Alborixin results in decreased expression of protein:
- BCL2 (PMID 27378626)

Effects on cell and tissue processes:
- alborixin results in increased apoptotic process, in HCT116 Cells (PMID 27378626)
- alborixin results in decreased cell population proliferation, in MCF-7 Cells (PMID 27378626)
- alborixin results in decreased cell population proliferation, in HCT116 Cells (PMID 27378626)
- alborixin results in decreased cell population proliferation, in HL-60 Cells (PMID 27378626)
- alborixin results in decreased cell population proliferation, in Lung, Cell Line, Tumor (PMID 27378626)
- alborixin results in decreased cell population proliferation, in Pancreas, Cell Line, Tumor (PMID 27378626)
- alborixin results in decreased cell population proliferation, in Prostate, Cell Line, Tumor (PMID 27378626)
- alborixin results in decreased cell population proliferation, in Breast, Cell Line, Tumor (PMID 27378626)
- alborixin results in increased reactive oxygen species biosynthetic process, in HCT116 Cells (PMID 27378626)
- alborixin affects regulation of mitochondrial membrane potential, in HCT116 Cells (PMID 27378626)
